# RLF (RLF zinc finger)

Organism: Homo sapiens
Source: CollecTRI2
Regulator class: DNA-binding transcription factor
Content: signed links from curated resources and from text mining of abstracts (ExTRI2); counts in brackets are statements of an increase or a decrease

Activated targets (6):
- FOS (Fos proto-oncogene, AP-1 transcription factor subunit): ExTRI2, NTNU Curated (3 up, 0 down); PMID 9362489
- GPLD1 (glycosylphosphatidylinositol specific phospholipase D1): ExTRI2; PMID 7814376
- MYCL (MYCL proto-oncogene, bHLH transcription factor): ExTRI2; PMID 8545128, 1312699, 1312669
- MYL2 (myosin light chain 2): ExTRI2; PMID 11847222
- NPPA (natriuretic peptide A): ExTRI2 (4 up, 0 down); PMID 11847222
- RALA (RAS like proto-oncogene A): ExTRI2 (4 up, 0 down); PMID 9362489, 17344481, 9255347

Repressed targets (1):
- IGHE (immunoglobulin heavy constant epsilon): ExTRI2; PMID 23012214

Targets with no sign in the literature, given a positive sign by the database's default rules (1):
- RXFP2 (relaxin family peptide receptor 2): ExTRI2; PMID 22574850, 16844694
